phosphopantothenate biosynthesis I

Organism: Arabidopsis thaliana
Source: AraCyc PMN 17

Identifier: PANTO-PWY
Pathway class: Phosphopantothenate Biosynthesis
Part of: superpathway of pantothenate and coenzymeA biosynthesis; superpathway of coenzyme A biosynthesis II (plants)
Linked pathways: (R)-pantothenate -> coenzyme A biosynthesis I (bacteria); L-valine -> L-valine biosynthesis
References: PMID 2193919, 19266201

Summary:
Supporting evidence for this pathway in Arabidopsis thaliana col: This pathway is on the list of Common Viridiplantae Pathways (CVP) generated for the COMET project, which includes pathways that are thought to be present in all or most Viridiplantae species including algae. All UPP pathways are automatically imported into databases regardless of Pathologic predictions. Summary from MetaCyc: General Background (R)-4'-phosphopantothenate is the universal precursor for the synthesis of the 4'-phosphopantetheine moiety of coenzyme A and acyl carrier protein. Only plants and microorganisms (including some eukaryotic microbes, such as Saccharomyces cerevisiae) can synthesize pantothenate de novo - animals require a dietary supplement. The enzymes of this pathway are therefore considered to be antimicrobial drug targets. About This Pathway The starting compound for pantothenate biosynthesis, 3-methyl-2-oxobutanoate, is derived from the L-valine biosynthesis pathway. The first committed step in the pathway is the transfer of a methyl group to 2-keto-isovalerate by 3-methyl-2-oxobutanoate hydroxymethyltransferase. The product of this reaction, 2-dehydropantoate, is subsequently reduced by 2-dehydropantoate 2-reductase to (R)-pantoate. The final step is the ATP hydrolysis-dependent condensation of L-pantoate with β-alanine to form (R)-pantothenate, which is catalyzed by pantothenate synthetase. The enzymes of this pathway are not essential for viability of Escherichia coli grown on media supplemented with pantothenate, due to the presence of a transporter for pantothenate, PanF [PMID 2193919]. This pathway in Yeast Three out of the four reactions involved in the conversion of 3-methyl-2-oxobutanoate to the common intermediate towards coenzyme A biosynthesis, i.e. (R)-4'-phosphopantothenate have been associated with enzymes in Saccharomyces cerevisiae. The second reaction in the pathway catalyzed by the 2-dehydropantoate 2-reductase in bacteria is still elusive for yeast and remains to be resolved. Utilizing genetic and biochemical approaches the functions of 3-methyl-2-oxobutanoate hydroxymethyltransferase [PMID 11154694, 16232925, 19266201], pantoate β-alanine ligase [PMID 11154694, 19266201] and pantothenate kinase [PMID 19266201] have been elucidated and emphasizes the general notion that the pathway sequences of (R)-4'-phosphopantothenate and coenzyme A biosynthesis are almost identical among the various kingdoms. This Pathway in Plants Feeding studies in Pisum sativum leaf discs support the existence of a similar biosynthesis pathway of pantothenate via pantoate: when fed with [14C]valine, the radiolabel was incorporated into α-oxoisovalerate, oxopantoate and pantoate. A number of enzymes involved in pantothenate biosynthesis have been characterized from different plants, including the enzyme catalyzing the last step of the pathway: pantothenate synthetase. This enzyme catalyzes the formation of pantothenate from pantoate and β-alanine. The origin of plant β-alanine is uncertain but appears to be different from that of bacteria which synthesize it from L-aspartate. Instead plants seem to produce β-alanine from a variety of other sources, like polyamines, uracil and propionate (see β-alanine biosynthesis II).

Reactions in order:
1. a 5,10-methylenetetrahydrofolate + 3-methyl-2-oxobutanoate + H2O <=> 2-dehydropantoate + a tetrahydrofolate (EC 2.1.2.11; 3-CH3-2-OXOBUTANOATE-OH-CH3-XFER-RXN)
   enzyme: ketopantoate hydroxymethyltransferase, encoded by PANB2 (AT3G61530); evidence: PMID 14675432. Note: The Arabidopsis thaliana PANB2 gene was shown to complement the E. coli panB mutant Hfr3000 YA139 (deficient in ketopantoate hydroxymethyltransferase) as effectively as the wildtype E. coli panB gene [PMID 14675432].
   enzyme: ketopantoate hydroxymethyltransferase, encoded by PANB1 (AT2G46110); evidence: PMID 14675432. Note: The Arabidopsis thaliana PANB1 gene was shown to complement the E. coli panB mutant Hfr3000 YA139 (deficient in ketopantoate hydroxymethyltransferase) as effectively as the wildtype E. coli panB gene [PMID 14675432].
2. 2-dehydropantoate + NADPH + H+ => (R)-pantoate + NADP+ (EC 1.1.1.169; 2-DEHYDROPANTOATE-REDUCT-RXN)
   enzyme: 2-dehydropantoate 2-reductase, encoded by AT5G34780
3. β-alanine + (R)-pantoate + ATP => H+ + (R)-pantothenate + pyrophosphate + AMP (EC 6.3.2.1; PANTOATE-BETA-ALANINE-LIG-RXN)
   enzyme: pantoate:β-alanine ligase, encoded by PANC (AT5G48840); evidence: PMID 14675432. Note: The Arabidopsis thaliana PANC gene was shown to complement the E. coli panC mutant AT1371 (deficient in pantoate:β-alanine ligase) albeit slightly less effectively than the wildtype E. coli gene [PMID 14675432].
4. (R)-pantothenate + ATP => H+ + (R)-4'-phosphopantothenate + ADP (EC 2.7.1.33; PANTOTHENATE-KIN-RXN)
   enzyme: pantothenate kinase, encoded by AT4G32180, AT2G17320, AT4G35360, AT2G17340
   enzyme: pantothenate kinase 1, encoded by AtCoaA (AT1G60440)

Genes (9): PANB2, KPHMT1, AT5G34780, PANC, PANK2, AT2G17320, AT4G35360, AT2G17340, PANK1
